Guard Cell Abscisic Acid Signaling (SBML model, repository farinasm/boolevard) (part 2 of 2)

Publication: PMID 16968132

Plants both lose water and take in carbon dioxide through microscopic stomatal pores, each of which is regulated by a surrounding pair of guard cells. During drought, the plant hormone abscisic acid (ABA) inhibits stomatal opening and promotes stomatal closure, thereby promoting water conservation. Dozens of cellular components have been identified to function in ABA regulation of guard cell volume and thus of stomatal aperture, but a dynamic description is still not available for this complex process. Here we synthesize experimental results into a consistent guard cell signal transduction network for ABA-induced stomatal closure, and develop a dynamic model of this process. Our model captures the regulation of more than 40 identified network components, and accords well with previous experimental results at both the pathway and whole-cell physiological level. By simulating gene disruptions and pharmacological interventions we find that the network is robust against a significant fraction of possible perturbations. Our analysis reveals the novel predictions that the disruption of membrane depolarizability, anion efflux, actin cytoskeleton reorganization, cytosolic pH increase, the phosphatidic acid pathway, or K(+) efflux through slowly activating K(+) channels at the plasma membrane lead to the strongest reduction in ABA responsiveness. Initial experimental analysis assessing ABA-induced stomatal closure in the presence of cytosolic pH clamp imposed by the weak acid butyrate is consistent with model prediction. Simulations of stomatal response as derived from our model provide an efficient tool for the identification of candidate manipulations that have the best chance of conferring increased drought stress tolerance and for the prioritization of future wet bench analyses. Our method can be readily applied to other biological signaling networks to identify key regulatory components in systems where quantitative information is limited.

- ABI1: symbol S_32; in cytosol; initial 0; levels 0-1. Represents two protein phosphatases [1]: Protein Phosphatase 2C
- ROS: symbol S_33; in cytosol; initial 0; levels 0-1. Represents reactive oxygen intermediaries/species.
- Ca2_c: symbol S_34; in cytosol; initial 0; levels 0-1. Represents CA2+ increase in the cytosol [1].
- InsPK: symbol S_35; in cytosol; initial 0; levels 0-1. Inositol polyphosphate multikinase alpha UniProt ID: Q9LY23
- PA: symbol S_36; in cytosol; initial 0; levels 0-1. Phosphatidic acid PubChem ID:
- GC: symbol S_37; in cytosol; initial 0; levels 0-1. Guanosine cyclase May be membrane bound, or soluble to the cytosol. Many channel proteins also have guanosine cyclase activity in plants. In humans, soluble GC is a heterodimeric protein composed of one alpha subunit and one beta subunit.
- KOUT: symbol S_38; in cytosol; initial 0; levels 0-1. K+ efflux through slowly activating outwardly-rectifying K+ channels at the plasma membrane [1].
- PEPC: symbol S_39; in cytosol; initial 0; levels 0-1. Phosphoenolpyruvate carboxylase UniProt ID: Q9MAH0 Gene Name: PPC1
- HTPase: symbol S_40; in cytosol; initial 0; levels 0-1. H(+)-ATPase 1 [Arabidopsis thaliana (thale cress)] UniProt ID: P20649
- PLC: symbol S_41; in cytosol; initial 0; levels 0-1. Phosphoinositide phospholipase C 1 [Arabidopsis thaliana (thale cress)] Uniprot ID: Q39032
- pH: symbol S_42; in cytosol; initial 0; levels 0-1. Represents pH Phagocytosis (mouse) in coninfection for more info: http://www.ncbi.nlm.nih.gov/mesh/68010587 PH protein in the Drosophila segmentation model (2013)
- CIS: symbol S_43; in cytosol; initial 0; levels 0-1. Ca2+ influx to the cytosol from intracellular stores [1].

Logical rules
- cGMP: level 1 if S_37 = 1; otherwise 0
   inputs: GC (activates)
   GC activates cGMP [1].
- RCN1: level 1 if S_1 = 1; otherwise 0
   inputs: ABA (activates)
   RCN1 activates ABA [1].
- AGB1: level 1 if S_20 = 1; otherwise 0
   inputs: GPA1 (activates)
   GPA1 activates AGB1 [1].
- Actin: level 1 if S_34 = 1 or not (S_29 = 1 or S_34 = 1); otherwise 0
   inputs: RAC1 (inhibits), Ca2_c (activates)
   Ca2+c promotes actin reorganization, while RAC1 inhibits actin reorganization and is dominant over the activity of Ca2+c [1].
- cADPR: level 1 if S_31 = 1; otherwise 0
   inputs: ADPRc (activates)
   ADPRc activates cADPR [1].
- Depolar: level 1 if S_34 = 1 or S_38 = 1 and not (S_16 = 1) and not (S_34 = 1) and not (S_10 = 1) and not (S_40 = 1) or S_10 = 1 or S_40 = 1 and not (S_38 = 1) and not (S_16 = 1) and not (S_34 = 1) and not (S_10 = 1) or S_16 = 1 or not (S_38 = 1 or S_16 = 1 or S_34 = 1 or S_10 = 1 or S_40 = 1); otherwise 0
   inputs: KOUT (dual effect), AnionEM (dual effect), Ca2_c (dual effect), KEV (dual effect), HTPase (dual effect)
   Here, K+ release from the vacuole to the cytosol and anion efflux and calcium influx across the plasma membrane are modeled as positive regulators of depolarization, and plasma membrane H+ ATPase and outwardly rectifying K+ efflux at the membrane as negative regulators of the depolarization process [1].
- KEV: level 1 if S_34 = 1; otherwise 0
   inputs: Ca2_c (activates)
   Ca2+ activates KEV [1].
- KAP: level 1 if S_9 = 1 and not (S_34 = 1 and S_42 = 1); otherwise 0
   inputs: Depolar (activates), pH (activates), Ca2_c (inhibits)
   KAP is activated by depolarization but inhibited by Ca2+ and pH [1].
- Closure: level 1 if S_38 = 1 and S_7 = 1 and S_16 = 1 and not (S_28 = 1) or S_11 = 1 and S_7 = 1 and S_16 = 1 and not (S_28 = 1); otherwise 0
   inputs: KOUT (activates), Actin (activates), AnionEM (activates), Malate (inhibits), KAP (activates)
   AnionEM and actin can activate stomatal closure in the presence of K+ flux in or out of the cell. Malate is a negative regulator of closure and is dominant over all activators [1].
- NIA12: level 1 if S_5 = 1; otherwise 0
   inputs: RCN1 (activates)
   NIA12 is activated by RCN1 [1].
- CaIM: level 1 if S_2 = 1 and not (S_44 = 1) and not (S_9 = 1) or S_44 = 1 and not (S_2 = 1) and not (S_9 = 1) or S_33 = 1 and not (S_9 = 1) or not (S_9 = 1 or S_2 = 1 or S_33 = 1 or S_44 = 1); otherwise 0
   inputs: Depolar (inhibits), ABH1 (dual effect), ROS (activates), ERA1 (dual effect)
   CaIM is activated by ROS or the absence of ERA1 or the absence of ABH1. Depolarization is a negative regulator and is dominant over all regulators [1].
- PLD: level 1 if S_20 = 1; otherwise 0
   inputs: GPA1 (activates)
   GPA1 activates PLD [1].
- AnionEM: level 1 if S_42 = 1 and (S_34 = 1 or not (S_32 = 1)) or S_34 = 1 and (S_42 = 1 or not (S_32 = 1)); otherwise 0
   inputs: ABI1 (inhibits), pH (activates), Ca2_c (activates)
   Ca2+c and pH activates anionEM, while ABI1 inhibits anionEM. If ABI1 is present, both positive regulators (cytosolic Ca2+ and cytosolic pH) are required to activate the anion efflux; if ABI1 is not present, only one positive regulator is required to activate the anion efflux [1].
- ROP10: level 1 if S_44 = 1; otherwise 0
   inputs: ERA1 (activates)
   ERA1 promotes ROP10 [1].
- NO: level 1 if S_24 = 1 and S_13 = 1; otherwise 0
   inputs: NIA12 (activates), NOS (activates)
   NO and NIA are both required for activation of NO [1].
- S1P: level 1 if S_23 = 1; otherwise 0
   inputs: SphK (activates)
   SphK produces S1P [1].
- GPA1: level 1 if S_6 = 1 and not (S_4 = 1) or S_19 = 1 and S_6 = 1; otherwise 0
   inputs: AGB1 (activates), GCR1 (inhibits), S1P (activates)
   GPA1 can be activated by the presence of AGB1, or AGB1 and S1P in the presence of GCR1. GCR1 is a negative regulator of GPA1 and is dominant over AGB1 when it is the only positive regulator present [1].
- ROP2: level 1 if S_36 = 1; otherwise 0
   inputs: PA (activates)
   PA promotes ROP2 [1].
- InsP3: level 1 if S_41 = 1; otherwise 0
   inputs: PLC (activates)
   PLC activates InsP3 [1].
- SphK: level 1 if S_1 = 1; otherwise 0
   inputs: ABA (activates)
   ABA activates SphK [1,2].
- NOS: level 1 if S_34 = 1; otherwise 0
   inputs: Ca2_c (activates)
- Atrboh: level 1 if S_27 = 1 and S_42 = 1 and S_21 = 1 and not (S_32 = 1); otherwise 0
   inputs: ABI1 (inhibits), pH (activates), OST1 (activates), ROP2 (activates)
   OST1, pH, and ROP2 are all required to activate Atrboh. ABI1 inhibits atrboh and is dominant over all activators [1].
- Ca2_ATPase: level 1 if S_34 = 1; otherwise 0
   inputs: Ca2_c (activates)
   Ca2+ activates Ca2+ ATPase [1].
- OST1: level 1 if S_1 = 1; otherwise 0
   inputs: ABA (activates)
   ABA activates OST1 [1].
- Malate: level 1 if S_39 = 1 and not (S_16 = 1 or S_1 = 1); otherwise 0
   inputs: ABA (inhibits), PEPC (activates), AnionEM (inhibits)
   Malate is activated by PEPC and inhibited by ABA and AnionEM. Both inhibitors are dominant over PEPC [1].
- RAC1: level 1 if not (S_1 = 1 or S_32 = 1); otherwise 0
   inputs: ABA (inhibits), ABI1 (inhibits)
   ABA and ABI1 inhibit RAC1 [1].
- InsP6: level 1 if S_35 = 1; otherwise 0
   inputs: InsPK (activates)
   InsPK activates InsP6 [1].
- ADPRc: level 1 if S_18 = 1; otherwise 0
   inputs: NO (activates)
   NO activates of ADPRc [1].
- ABI1: level 1 if S_42 = 1 and not (S_36 = 1 or S_33 = 1); otherwise 0
   inputs: pH (activates), ROS (inhibits), PA (inhibits)
   The activation of ABI1 requires an increase in cytosolic pH. PA and ROS are both negative regulators of ABI1 and are dominant over pH [1].
- ROS: level 1 if S_25 = 1; otherwise 0
   inputs: Atrboh (activates)
   Atrboh activates ROS [1].
- Ca2_c: level 1 if S_43 = 1 and not (S_26 = 1) or S_14 = 1 and not (S_26 = 1); otherwise 0
   inputs: CaIM (activates), CIS (activates), Ca2_ATPase (inhibits)
   CaIM and CIS activate Ca2+ influx from the cytosol, while Ca2+ ATPase inhibits Ca2+ influx and is dominant over both positive regulators [1].
- InsPK: level 1 if S_1 = 1; otherwise 0
   inputs: ABA (activates)
   ABA activates InsPK [1].
- PA: level 1 if S_15 = 1; otherwise 0
   inputs: PLD (activates)
   Phospholipase D activtes phosphatidic acid (PA) [1].
- GC: level 1 if S_18 = 1; otherwise 0
   inputs: NO (activates)
   NO activates GC [1].
- KOUT: level 1 if S_42 = 1 and S_9 = 1 or S_9 = 1 and not (S_33 = 1 and S_18 = 1); otherwise 0
   inputs: Depolar (activates), pH (activates), ROS (inhibits), NO (activates)
   KOUT has two activators: pH and depolarization. pH requires depolarization to activate KOUT. ROS and NO are inhibitors of KOUT but are overcome if both KOUT and pH are active [1].
- PEPC: level 1 if not (S_1 = 1); otherwise 0
   inputs: ABA (inhibits)
   ABA inhibits PEPC [1].
- HTPase: level 1 if not (S_34 = 1 or S_33 = 1 or S_42 = 1); otherwise 0
   inputs: pH (inhibits), Ca2_c (inhibits), ROS (inhibits)
   Ca2+, pH and ROS each inhibit HTPase [1].
- PLC: level 1 if S_1 = 1 and S_34 = 1; otherwise 0
   inputs: ABA (activates), Ca2_c (activates)
   PLC activation requires both ABA and Ca2+ [1].
- pH: level 1 if S_1 = 1; otherwise 0
   inputs: ABA (activates)
   ABA activates pH [1].
- CIS: level 1 if S_3 = 1 and S_8 = 1 or S_22 = 1 and S_30 = 1; otherwise 0
   inputs: cADPR (activates), InsP3 (activates), InsP6 (activates), cGMP (activates)
   The presence of both cADPR and cGMP can activate CIS, or the presence of both InsP3 and InsP6 can activate CIS [1].